References for The TMEM106 (TMEM106) Family (TC 9.B.23)

Amato, V., S. Mahalath, L. Zhang, P.J. Rushton, and Q.J. Shen. (2025). Structure and Functions of NDR1/HIN1-Like (NHL) Proteins in Plant Development and Response to Environmental Stresses. Plant Cell Environ 48: 5897-5908.
Babalyan, K.A., R. Sultanov, E.V. Generozov, N.B. Zakharzhevskaya, E.I. Sharova, M.N. Peshkov, A.O. Vasilev, A.V. Govorov, D.Y. Pushkar, E.A. Prilepskaya, S.A. Danilenko, E.A. Babikova, A.K. Larin, and V.M. Govorun. (2016). [Genome-wide analysis of DNA methylation in prostate cancer using the technology of Infinium HumanMethylation450 BeadChip (HM450)]. Vopr Onkol 62: 122-132.
Bauer, C.S., C.P. Webster, A.C. Shaw, J.R. Kok, L.M. Castelli, Y.H. Lin, E.F. Smith, F. Illanes-Álvarez, A. Higginbottom, P.J. Shaw, M. Azzouz, L. Ferraiuolo, G.M. Hautbergue, A.J. Grierson, and K.J. De Vos. (2022). Loss of TMEM106B exacerbates C9ALS/FTD DPR pathology by disrupting autophagosome maturation. Front Cell Neurosci 16: 1061559.
Busch, J.I., T.L. Unger, N. Jain, R. Tyler Skrinak, R.A. Charan, and A.S. Chen-Plotkin. (2016). Increased expression of the frontotemporal dementia risk factor TMEM106B causes C9orf72-dependent alterations in lysosomes. Hum Mol Genet 25: 2681-2697.
Dai, H., D. Xu, J. Su, J. Jang, and Y. Chen. (2015). Transmembrane protein 106a activates mouse peritoneal macrophages via the MAPK and NF-κB signaling pathways. Sci Rep 5: 12461.
Du, C., D. Mark, B. Wappenschmidt, B. Böckmann, B. Pabst, S. Chan, H. Cao, S. Morlot, C. Scholz, B. Auber, K. Rhiem, R. Schmutzler, T. Illig, B. Schlegelberger, and D. Steinemann. (2018). A tandem duplication of BRCA1 exons 1-19 through DHX8 exon 2 in four families with hereditary breast and ovarian cancer syndrome. Breast Cancer Res Treat 172: 561-569.
Duan, J., Y. Qian, X. Fu, M. Chen, K. Liu, H. Liu, J. Yang, C. Liu, and Y. Chang. (2021). TMEM106C contributes to the malignant characteristics and poor prognosis of hepatocellular carcinoma. Aging (Albany NY) 13:. [Epub: Ahead of Print]
Liu, J. and H. Zhu. (2018). TMEM106A inhibits cell proliferation, migration, and induces apoptosis of lung cancer cells. J. Cell. Biochem. [Epub: Ahead of Print]
Lok, H.C. and J.B. Kwok. (2021). The Role of White Matter Dysfunction and Leukoencephalopathy/Leukodystrophy Genes in the Aetiology of Frontotemporal Dementias: Implications for Novel Approaches to Therapeutics. Int J Mol Sci 22:.
Marks, J.D., V.E. Ayuso, Y. Carlomagno, M. Yue, T.W. Todd, Y. Hao, Z. Li, Z.T. McEachin, A. Shantaraman, D.M. Duong, L.M. Daughrity, K. Jansen-West, W. Shao, A. Calliari, J.G. Bejarano, M. DeTure, B. Rawlinson, M.C. Casey, M.T. Lilley, M.H. Donahue, V.M. Jawahar, B.F. Boeve, R.C. Petersen, D.S. Knopman, B. Oskarsson, N.R. Graff-Radford, Z.K. Wszolek, D.W. Dickson, K.A. Josephs, Y.A. Qi, N.T. Seyfried, M.E. Ward, Y.J. Zhang, M. Prudencio, L. Petrucelli, and C.N. Cook. (2024). TMEM106B core deposition associates with TDP-43 pathology and is increased in risk SNP carriers for frontotemporal dementia. Sci Transl Med 16: eadf9735.
Nelson, P.T., W.X. Wang, A.B. Partch, S.E. Monsell, O. Valladares, S.R. Ellingson, B.R. Wilfred, A.C. Naj, L.S. Wang, W.A. Kukull, and D.W. Fardo. (2015). Reassessment of risk genotypes (GRN, TMEM106B, and ABCC9 variants) associated with hippocampal sclerosis of aging pathology. J Neuropathol Exp Neurol 74: 75-84.
Nicholson, A.M. and R. Rademakers. (2016). What we know about TMEM106B in neurodegeneration. Acta Neuropathol 132: 639-651.
Perneel, J. and R. Rademakers. (2022). Identification of TMEM106B amyloid fibrils provides an updated view of TMEM106B biology in health and disease. Acta Neuropathol 144: 807-819.
Rizza, R., K. Hackmann, I. Paris, A. Minucci, R. De Leo, E. Schrock, A. Urbani, E. Capoluongo, G. Gelli, and P. Concolino. (2019). Novel BRCA1 Large Genomic Rearrangements in Italian Breast/Ovarian Cancer Patients. Mol Diagn Ther 23: 121-126.
Schwenk, B.M., C.M. Lang, S. Hogl, S. Tahirovic, D. Orozco, K. Rentzsch, S.F. Lichtenthaler, C.C. Hoogenraad, A. Capell, C. Haass, and D. Edbauer. (2014). The FTLD risk factor TMEM106B and MAP6 control dendritic trafficking of lysosomes. EMBO. J. 33: 450-467.
Shafit-Zagardo, B., S. Sidoli, J.E. Goldman, J.C. DuBois, J.R. Corboy, S.M. Strittmatter, H. Guzik, U. Edema, A.G. Arackal, Y.M. Botbol, E. Merheb, R.M. Nagra, and S. Graff. (2023). TMEM106B Puncta Is Increased in Multiple Sclerosis Plaques, and Reduced Protein in Mice Results in Delayed Lipid Clearance Following CNS Injury. Cells 12:.
Stagi, M., Z.A. Klein, T.J. Gould, J. Bewersdorf, and S.M. Strittmatter. (2014). Lysosome size, motility and stress response regulated by fronto-temporal dementia modifier TMEM106B. Mol. Cell Neurosci 61: 226-240.
Suzuki, H. and M. Matsuoka. (2016). The Lysosomal Trafficking Transmembrane Protein 106B Is Linked to Cell Death. J. Biol. Chem. 291: 21448-21460.
Wu, C., J. Xu, H. Wang, J. Zhang, J. Zhong, X. Zou, Y. Chen, G. Yang, Y. Zhong, D. Lai, X. Li, and A. Tang. (2017). TMEM106a is a Novel Tumor Suppressor in Human Renal Cancer. Kidney Blood Press Res 42: 853-864.
Xu, D., L. Qu, J. Hu, G. Li, P. Lv, D. Ma, M. Guo, and Y. Chen. (2014). Transmembrane protein 106A is silenced by promoter region hypermethylation and suppresses gastric cancer growth by inducing apoptosis. J Cell Mol Med 18: 1655-1666.
Zhang, X., T. Feng, X. Zhou, P.M. Sullivan, F. Hu, Y. Lou, J. Yu, J. Feng, H. Liu, and Y. Chen. (2021). Inactivation of TMEM106A promotes lipopolysaccharide-induced inflammation via the MAPK and NF-κB signaling pathways in macrophages. Clin Exp Immunol 203: 125-136.